Pathway: glycerol degradation via glycerol kinase pathway
Organism: Escherichia coli O7:K1 (strain IAI39 / ExPEC)

Class: Polyol metabolism

Sub-pathway: sn-glycerol 3-phosphate from glycerol
Step 1 of 1: Glycerol kinase, gene glpK (ECIAI39_3070), UniProt B7NU81, EC 2.7.1.30
  glycerol + ATP = sn-glycerol 3-phosphate + ADP + H(+) [RHEA:21644]
  Regulation: Activity of this regulatory enzyme is affected by several metabolites. Allosterically and non-competitively inhibited by fructose 1,6-bisphosphate (FBP) and unphosphorylated phosphocarrier protein EIIA-Glc (III-Glc), an integral component of the bacterial phosphotransferase (PTS) system.
  Evidence for the pathway: by sequence model

Sub-pathway: glycerone phosphate from sn-glycerol 3-phosphate (anaerobic route)
Step 1 of 1: Anaerobic glycerol-3-phosphate dehydrogenase subunit B, gene glpB (ECIAI39_2385), UniProt B7NN59, EC 1.1.5.3
  a quinone + sn-glycerol 3-phosphate = dihydroxyacetone phosphate + a quinol [RHEA:18977]
  Cofactors: FMN
  Function: Conversion of glycerol 3-phosphate to dihydroxyacetone. Uses fumarate or nitrate as electron acceptor.
  Evidence for the pathway: by sequence model
